Neurexins and neuroligins

Organism: Homo sapiens
Source: Reactome R-HSA-6794361

Neurexins (NRXNs) and neuroligins (NLGNs) are best characterized synaptic cell-adhesion molecules. They are part of excitatory glutamatergic and inhibitory GABAergic synapses in mammalian brain, mediate trans-synaptic signaling, and shape neural network properties by specifying synaptic functions. As cell-adhesion molecules, NRXNs and NLGNs probably function by binding to each other and by interacting with intracellular PDZ-domain proteins, but the precise mechanisms involved and their relation to synaptic transmission remain unclear. The binding of NRXNs and NLGNs to their partners, helps to align the pre-synaptic release machinery and post-synaptic receptors. The importance of neurexins and neuroligins for synaptic function is evident from the dramatic deficits in synaptic transmission in mice lacking Nrxns or Nlgns. In humans, alterations in NRXNs or NLGNs genes are implicated in autism and other cognitive diseases, connecting synaptic cell adhesion to cognition and its disorders (Sudhof 2008, Craig et al. 2006, Craig & Kang 2007).
Evidence (PubMed): 16337695, 18923512, 23559421, 17299456, 22424845, 21155806, 17275284

Part of: Protein-protein interactions at synapses

Steps, following the curated links (steps without a link are placed after those that make their inputs):

Reaction 1: NRXNs bind NLGNs
NRXNs + NLGN dimers -> NRXNs:NLGN dimers
Takes place in: plasma membrane
The mammalian genome contains three NRXN genes (NRXN1, NRXN2 and NRXN3), each of which produce from independent promoters a longer alpha- and a shorter beta neurexin isoform. Furthermore, extensive alternative splicing at five canonical positions generates thousands of NRXN isoforms. In situ hybridizations showed that different alpha and beta-NRXNs are co-expressed in the same class of neurons, but that each type of NRXN is differentially distributed among different classes of neurons (Ullirich et al. 1995, Sudhof 2009, Missler et al. 2012).
Neuroligins (NLGNs) are endogenous NRXN ligands. NLGNs are expressed from four genes in vertebrates (NLGN-1 to -4). All NLGNs are alternatively spliced at a single canonical position (referred to as SS A) (Boucard et al. 2005, Ichtchenko et al. 1996). In contrast to neurexins, neuroligins are specifically localized to particular synapses. NLGN1 is only present at excitatory synapses (Song et al. 1999), NLGN2 and NLGN4 at inhibitory synapses (Varoqueaux et al. 2004, Hoon et al. 2011), whereas NLGN3 is present at both excitatory and inhibitory synapses (Budreck and Scheiffele 2007). alpha- and beta-neurexins both bind to all neuroligins to form cell adhesion complexes (Boucard et al. 2005). alpha-NRXNs with thier sixth LNS (laminin, neurexin and sex hormone-binding globulin-like) domain and beta-NRXNs with their single LNS domain bind to the lateral sides of the NLGNs esterase-homology domain (Fabrichny et al. 2007, Arac et al. 2007, Chen et al. 2008, Boucard et al. 2005, Reissner et al. 2008).
Where:
  NRXNs = any of NRXN1(31-1477), NRXN1(51-472), NRXN2(51-666), NRXN2(29-1712), NRXN3(36-637), NRXN3(28-1643)
  NLGN dimers = any of NLGN1 dimer, NLGN2 dimer, NLGN3 dimer, NLGN4X dimer, NLGN4Y dimer
  NLGN1 dimer = complex of 2 NLGN1
  NLGN2 dimer = complex of 2 NLGN2
  NLGN3 dimer = complex of 2 NLGN3
  NLGN4X dimer = complex of 2 NLGN4X
  NLGN4Y dimer = complex of 2 NLGN4Y
  NRXNs:NLGN dimers = complex of NRXNs, NLGN dimers
Evidence (PubMed): 16624946, 25378172, 18923512, 7736595, 16337696, 18093522, 18084303, 16242404, 21282647, 7695896, 22278667, 8576240, 18812509, 17897391, 18093521, 16846852, 9927700, 15540461
Next: step 2, step 14

Reaction 2: NLGNs binds PSD-95 subfamily members
NRXNs:NLGN dimers [plasma membrane] + PSD-95 members [cytosol] -> NRXNs:NLGN dimers:PSD-95 members [cytosol]
Neuroligins (NLGNs) bind to the third PDZ domain of postsynaptic density (PSD)-95 whereas NMDA receptor and K+ channels interact with the first and the second PDZ domains. The cytoplasmic domains of all three neuroligins interacts with the NH2-terminus of PSD-95 and its homologs PSD-93 and SAP102, which contains the three PDZ domains (Irie et al. 1997).
Where:
  PSD-95 members = any of DLG2, DLG4, DLG3
  NRXNs:NLGN dimers:PSD-95 members = complex of NRXNs:NLGN dimers, PSD-95 members
Next: step 3

Reaction 3: GKAPs bind PSD-95 members
GKAP1-4 [plasma membrane] + NRXNs:NLGN dimers:PSD-95 members [cytosol] -> NRXNs:NLGN dimer:PSD-95:GKAP1-4 [plasma membrane]
Guanylate kinase-associated protein (GKAP; also known as synapse-associated 42 protein 90-postsynaptic density-95-associated protein (SAPAP) and Discs-large-associated 43 protein (DAP) family proteins) a synaptic protein is one of the major constituent of the postsynaptic density (PSD). GKAP binds directly to the GK (guanylate kinase-like) domain of the four known members of the PSD-95 (postsynaptic density protein 95) family (Kim et al. 1997, Naisbitt et al. 1997, Takeuchi et al. 1997). GKAP is therefore one of the major scaffold proteins organizing glutamate receptors in the PSD.
Where:
  GKAP1-4 = any of DLGAP1, DLGAP2, DLGAP3, DLGAP4
  NRXNs:NLGN dimer:PSD-95:GKAP1-4 = complex of GKAP1-4, NRXNs:NLGN dimers:PSD-95 members
Next: step 4

Reaction 4: SHANK proteins bind GKAPs
NRXNs:NLGN dimer:PSD-95:GKAP1-4 [plasma membrane] + SHANK1,2,3 [cytosol] -> NRXNs:NLGN dimer:PSD-95:GKAP1-4:SHANK1,2,3 [plasma membrane]
PSD-95 interacts with GKAP through its GK domain (Kim et al. 1997). In turn, the C-terminus of GKAP binds to the Shank family of PDZ-containing scaffold proteins. The Shank family of proteins is highly enriched in the postsynaptic density (PSD) of excitatory synapses in brain. There are three known SHANK proteins: SHANK1, SHANK2, and SHANK3. SHANK contains multiple domains for protein-protein interactions, including ankyrin repeats, SH3 domain, PDZ domain, SAM domain, and an extensive proline-rich region (Sheng & Kim 2000). Shank may function as a scaffold protein in the PSD, potentially cross-linking NMDA receptor or Neuroligin:PSD-95 complexes and coupling them to regulators of the actin cytoskeleton (Naisbitt et al.1999).
Where:
  SHANK1,2,3 = any of SHANK1, SHANK2, SHANK3
  NRXNs:NLGN dimer:PSD-95:GKAP1-4:SHANK1,2,3 = complex of NRXNs:NLGN dimer:PSD-95:GKAP1-4, SHANK1,2,3
Next: step 12, step 5

Reaction 5: ABP1 binds SHANK proteins
DBNL [cytosol] + NRXNs:NLGN dimer:PSD-95:GKAP1-4:SHANK1,2,3 [plasma membrane] -> NRXNs:NLGN dimer:PSD-95:GKAP1-4:SHANK1,2,3:DBNL [cytosol]
At the PSD (postsynaptic density), activity-dependent reorganizations of the cortical actin cytoskeleton are hypothesized to play a role in synaptic plasticity. Drebrin-like protein (DBNL) (also referred as Filamentous actin (F-actin)-binding protein 1 (ABP1)), which controls Arp2/3 complex-mediated actin nucleation binds to postsynaptic scaffold proteins of the ProSAP (proline-rich synapse-associated protein 1)/Shank family. This DBNL–ProSAP/Shank complexes serve to connect synaptic signal reception to postsynaptic structural plasticity via rearrangements of the actin cytoskeleton in spines (Haeckel et al. 2008).
Where:
  NRXNs:NLGN dimer:PSD-95:GKAP1-4:SHANK1,2,3:DBNL = complex of DBNL, NRXNs:NLGN dimer:PSD-95:GKAP1-4:SHANK1,2,3
Evidence (PubMed): 18829961

Reaction 6: NMDAR binds PSD-95 subfamily members
NMDA receptor complex [plasma membrane] + PSD-95 members [cytosol] -> NMDA receptor complex:DLG2,DLG3,DLG4 [plasma membrane]
NMDA receptors are multimeric glutamate-gated cation channels, which are major constituents of the postsynaptic density (PSD). PSD-95/SAP90 protein is a member of the membrane-associated guanylate kinase (MAGUK) family and a prominant component of the PSD and associates with NMDA receptors. The interaction is mediated by binding of the C-terminus of the NMDA receptor subunits to the first two PDZ (also known as GLGF or DHR) domains of PSD-95 (Kornau et al. 1995, Niethammer et al. 1996). PSD-95 acts as a scaffolding protein in NMDA receptor signalling by bringing together NMDA receptor and various proteins like enzyme neuronal nitric oxide synthase (nNOS) (Brenman et al. 1996), SynGAP (Kim et al. 1998), GKAP (Kim et al. 1997), SHANK (Naisbitt et al. 1999) and multiple non-receptor tyrosine kinases (Sala & Sheng 1999). In this way, the multidomain PSD-95 molecule connects NMDA receptors to a variety of intracellular signaling proteins and anchors the whole complex to the postsynaptic density. PSD-95 subfamily includes other three more members: PSD-93/chapsyn-110, SAP97/hDlg, and SAP102. All except SAP97 appear to be components of the PSD and associated with NMDA receptors.
Where:
  NMDA receptor complex = complex of NR2 subunits, GRIN1
  NR2 subunits = any of GRIN2A, GRIN2B, GRIN2C, GRIN2D
  NMDA receptor complex:DLG2,DLG3,DLG4 = complex of NMDA receptor complex, PSD-95 members
Evidence (PubMed): 9581761, 10433268, 9892633, 9024696, 8625413
Next: step 7, step 9

Reaction 7: NMDA receptor complex:DLG2,DLG3,DLG4 binds SPAR
NMDA receptor complex:DLG2,DLG3,DLG4 [plasma membrane] + SIPA1L1 [cytosol] -> NMDA receptor complex:DLG2,DLG3,DLG4:SPAR [plasma membrane]
Spine-Associated RapGAP (SPAR) is a postsynaptic Rap-specific GTPase-activating protein (RapGAP) that reorganizes actin cytoskeleton and drives dentritic spine head growth. SPAR interacts with the guanylate kinase-like (GK) domain of Disks large homolog proteins (DSGs) forming a complex with NMDA receptors in brain (Pak et al. 2001).
Where:
  NMDA receptor complex:DLG2,DLG3,DLG4:SPAR = complex of NMDA receptor complex:DLG2,DLG3,DLG4, SIPA1L1
Evidence (PubMed): 11502259
Next: step 8

Reaction 8: NMDA receptor complex:DLG2,DLG3,DLG4:SPAR binds PDLIM5
NMDA receptor complex:DLG2,DLG3,DLG4:SPAR [plasma membrane] + PDLIM5 [cytosol] -> NMDA receptor complex:DLG2,DLG3,DLG4:SPAR:PDLIM5 [plasma membrane]
Spine-Associated RapGAP (SPAR) interacts with a PDZ-LIM domain family protein called PDZ and LIM domain 5 (PDLIM5), formerly known as Enigma Homolog (ENH). PDLIM5 is expressed postsynaptically in excitatory pyramidal neurons of the hippocampus and associates with SPAR protein in the brain. In hippocampal neurons, PDLIM5 promotes decreased dendritic spine size, opposite to the effect of SPAR overexpression that causes spine head enlargement.
Single nucleotide polymorphisms in PDLIM5 have been associated with schizophrenia, depression, and bipolar disorder (Kato et al. 2005, Li et al. 2008, Liu et al. 2008), although the physiological functions of PDLIM5 are not well understood.
Where:
  NMDA receptor complex:DLG2,DLG3,DLG4:SPAR:PDLIM5 = complex of NMDA receptor complex:DLG2,DLG3,DLG4:SPAR, PDLIM5
Evidence (PubMed): 19900557, 18021463, 16044170, 18197271

Reaction 9: BEGAIN binds DLG2,DLG3,DLG4
BEGAIN [cytosol] + NMDA receptor complex:DLG2,DLG3,DLG4 [plasma membrane] -> NMDA receptor complex:PSD-95:BEGAIN [plasma membrane]
Disks large homolog proteins (DLGs, Post synaptic density proteins) 2, 3 and 4 interact with BEGAIN (Brain-enriched Guanylate Kinase-associated Protein) via their guanylate kinase-like (GK) domain. BEGAIN is specifically expressed in brain and enriched in the PSD fraction and may be involved in the organization of the components of synaptic junctions (Deguchi et al. 2001).
Where:
  NMDA receptor complex:PSD-95:BEGAIN = complex of BEGAIN, NMDA receptor complex:DLG2,DLG3,DLG4
Evidence (PubMed): 9756850

Reaction 10: Homer1,2,3 binds mGluR1a,5
GRM1,GRM5 [plasma membrane] + HOMER1,2,3 [cytosol] -> HOMER1,2,3:GRM1,GRM5 [plasma membrane]
Homer proteins are closely related neuronal scaffolding molecules that selectively binds the C-terminus of group 1 metabotropic or heterotrimeric GTP-binding protein-linked glutamate receptors (mGluR1a and mGluR5) and are enriched at excitatory synapses (Brakeman et al. 1997, Xiao et al. 1998). Homer proteins contain an amino-terminal EVH1 domain followed by a rod-shaped coiled-coil domain. The EVH1 domain of Homer can bind the proline rich motifs in mGluRs and the inositol 1,4,5-trisphosphate (IP3) receptors, thereby linking these receptors in a signalling complex (Tu et al. 1998, 1999).
Where:
  GRM1,GRM5 = any of GRM1, GRM5
  HOMER1,2,3 = any of HOMER1, HOMER2, HOMER3
  HOMER1,2,3:GRM1,GRM5 = complex of GRM1,GRM5, HOMER1,2,3
Evidence (PubMed): 10433269, 9069287, 9828459, 9808458
Next: step 11

Reaction 11: Homer1,2,3 dimerizes
HOMER1,2,3:GRM1,GRM5 [plasma membrane] + HOMER1,2,3 [cytosol] -> 2xHOMER1,2,3:GRM1,GRM5 [plasma membrane]
Homer dimerizes via the coiled-coil domains to form a rod with EVH1 domains on either end. It could interact with mGluRs on one end and with the other EVH1 domain can bind to Shank proteins linking the two receptors together (Hayashi et al. 2009).
Where:
  2xHOMER1,2,3:GRM1,GRM5 = complex of GRM1,GRM5, HOMER1,2,3 dimer
  HOMER1,2,3 dimer = complex of 2 HOMER1,2,3
Evidence (PubMed): 9069287, 19345194, 9808458
Next: step 12

Reaction 12: HOMER binds SHANK proteins
NRXNs:NLGN dimer:PSD-95:GKAP1-4:SHANK1,2,3 + 2xHOMER1,2,3:GRM1,GRM5 -> NRXNs:NLGN dimer:PSD-95:GKAP1-4:SHANK1,2,3:2xHOMER1,2,3:GRM1,5
Takes place in: plasma membrane
Homer with its EVH1 domain binds to proline-rich motif of Shank family members. Shank and Homer coimmunoprecipitate from brain and colocalize at postsynaptic densities. Shank uses distinct domains to bind to GKAP and Homer, thus it can bridge between these two proteins. Thus, Shank may cross-link Homer and PSD-95 complexes in the PSD and play a role in the signaling mechanisms of both mGluRs and NMDA receptors (Tu et al. 1999).
Where:
  NRXNs:NLGN dimer:PSD-95:GKAP1-4:SHANK1,2,3:2xHOMER1,2,3:GRM1,5 = complex of NRXNs:NLGN dimer:PSD-95:GKAP1-4:SHANK1,2,3, 2xHOMER1,2,3:GRM1,GRM5

Reaction 13: Protein 4.1 binds CASK
CASK + Protein 4.1 -> CASK:Protein 4.1
Takes place in: cytosol
The protein 4.1 family includes four well-defined members: erythroid protein 4.1 (4.1R), the bestknown and characterized member, 4.1G (general), 4.1N (neuronal), and 4.1 B (brain). Protein 4.1N is a neuronal homologue of erythrocyte membrane cytoskeletal protein 4.1 (4.1R). Protein 4.1N can stabilize the plasticity of the neuronal membrane via interactions with the spectrin-actin-based skeleton, integral membrane channels and receptors, and membrane-associated guanylate kinases (Diakowski et al. 2006). This brain-specific protein 4.1N isoform intercts with CASK and recruits actin and spectrin (Biederer & Sudhof 2001).
Where:
  Protein 4.1 = any of EPB41, EPB41L2, EPB41L3, EPB41L5, EPB41L1
  CASK:Protein 4.1 = complex of CASK, Protein 4.1
Evidence (PubMed): 17219717, 11604393
Next: step 14

Reaction 14: NRXNs bind CASK:Protein 4.1
CASK:Protein 4.1 [cytosol] + NRXNs:NLGN dimers [plasma membrane] -> NRXNs:NLGN dimers:CASK:Protein 4.1 [plasma membrane]
In neurons, CASK forms a stable tripartite complex with brain-enriched Veli proteins and brain-specific Mint1 and anchors this complex to neurexins (Butz et al. 1998). CASK also binds to a brain-enriched isoform of protein 4.1, and nucleates local assembly of actin/spectrin filaments. Neurexins are recruited together with CASK and protein 4.1 into these actin filaments and thus intercellular junctions initiated by neurexins with neuroligins are at least partially coupled to the actin cytoskeleton (Biederer & Sudhof 2001).
Where:
  NRXNs:NLGN dimers:CASK:Protein 4.1 = complex of CASK:Protein 4.1, NRXNs:NLGN dimers
Evidence (PubMed): 9753324, 11604393

Reaction 15: LRRTMs bind NRXNs
NRXNs + LRRTMs -> NRXNs:LRRTMs
Takes place in: plasma membrane
The LRRTM (leucine-rich repeat (LRR) transmembrane neuronal) are a small family of paralogous LRR containing cell surface receptors. This family has four members (LRRTM 1-4) that share similar domain structure with an extracellular domain containing ten extracellular leucine-rich repeats that mediate protein-protein interactions, followed by a single transmembrane domain and a short c-terminal sequence containing a class I PDZ-domain-binding motif. LRRTMs are predominantely expressed in the nervous system. All four LRRTMs family members are post-synaptic localized and bind specifically to presynaptic alpha and beta-Neurexins (NRXNs) lacking an insert at splice site S4 (Siddiqui et al. 2010). Neuroligins bind NRXN containing or lacking an insert in S4, LRRTMs bind only NRXNs lacking an insert in this splicing site (de Wit et al. 2009, Ko et al. 2009).
Where:
  LRRTMs = any of LRRTM1, LRRTM2, LRRTM3, LRRTM4
  NRXNs:LRRTMs = complex of NRXNs, LRRTMs
Evidence (PubMed): 20064387, 20519524, 20064388

Reaction 16: NRXNs binds CASK tripartite complex
LIN7:CASK:APBA1 + NRXNs -> NRXNs:LIN7:CASK:APBA1
Takes place in: plasma membrane
CASK (Calcium/calmodulin-dependent serine protein kinase) a multidomain synaptic scafolding protein binds to the extreme C terminus of neurexins (Hata et al. 1996). In brain, CASK binds to MINT1 with its CaM kinase domain, and all three Velis with the region between the CaM kinase and PDZ domains to form a tight tripartite complex (Butz et al. 1998). This tripartite complex may serve as nucleation site for the assembly of synaptic plasma membrane proteins. Recruitment of this tripartite complex to the plasma membrane by binding to neurexins may be involved in synaptic vesicle traffic.
Where:
  LIN7:CASK:APBA1 = complex of APBA1, LIN7A,B,C, CASK
  LIN7A,B,C = any of LIN7A, LIN7B, LIN7C
  NRXNs:LIN7:CASK:APBA1 = complex of LIN7:CASK:APBA1, NRXNs
Evidence (PubMed): 9753324

Reaction 17: NRXNs bind SYTs
NRXNs [plasma membrane] + SYT [synaptic vesicle membrane] -> NRXNs:SYT [plasma membrane]
Synaptotagmins (SYTs) are transmembrane proteins involved in membrane trafficking and calcium-dependent exocytosis of synaptic vesicles at the synapse. SYTs may mediate this by binding to presynaptic proteins, the neurexins (NRXNs) (Perin 1994, Hata et al. 1993, Petrenko et al. 1991). The interaction between these two proteins may mediate part of the recognition of presynaptic active sites by synaptic vesicles or may regulate neurotransmitter release (Perin 1996).
Where:
  SYT = any of SYT10, SYT12, SYT2, SYT7, SYT9, SYT1
  NRXNs:SYT = complex of NRXNs, SYT
Evidence (PubMed): 8901523, 8439414, 8132583

Reaction 18: NRXNs binds MUNC18
STX1A:MUNC18:MINT1,2,(3) + NRXNs -> NRXNs:STX1A:MUNC18:MINT1,2,(3)
Takes place in: plasma membrane
The cytoplasmic PDZ (PSD-95, Dlg, and ZO-1/2 domain) domain of Neurexin interacts with the intracellular vesicle trafficking protein MUNC18/STXB1 (syntaxin binding peotein) via a multiprotein complex that involves MINT1 and MINT2. MUNC18, a sec1-like protein that is essential for neurotransmitter release exists in complex with Syntaxin (STX1A) and MINT1 and MINT2 in the nervous system (Okamoto & Sudhof 1997, Biederer & Sudhof 2000).
Where:
  STX1A:MUNC18:MINT1,2,(3) = complex of STX1A:MUNC18, MINT1,2,(3)
  STX1A:MUNC18 = complex of STX1A, STXBP1
  MINT1,2,(3) = any of APBA3, APBA1, APBA2
  NRXNs:STX1A:MUNC18:MINT1,2,(3) = complex of STX1A:MUNC18:MINT1,2,(3), NRXNs

Reaction 19: SHARPIN binds SHANK proteins
SHARPIN + SHANK1,2,3 -> SHARPIN:SHANK1,2,3
Takes place in: cytosol
SHANK with its ankyrin repeats has been found to bind SHARPIN a molecule that can form homomers. SHARPIN is another PSD protein enriched at synaptic sites in mature neurons and may be involved in the formation and maintenance of excitatory synaptic structures (Lim et al. 2001).
Where:
  SHARPIN:SHANK1,2,3 = complex of SHARPIN, SHANK1,2,3
Evidence (PubMed): 10806096, 11178875

Participating genes (57): APBA1, APBA2, APBA3, BEGAIN, CASK, DBNL, DLG2, DLG3, DLG4, DLGAP1, DLGAP2, DLGAP3, DLGAP4, EPB41, EPB41L1, EPB41L2, EPB41L3, EPB41L5, GRIN1, GRIN2A, GRIN2B, GRIN2C, GRIN2D, GRM1, GRM5, HOMER1, HOMER2, HOMER3, LIN7A, LIN7B, LIN7C, LRRTM1, LRRTM2, LRRTM3, LRRTM4, NLGN1, NLGN2, NLGN3, NLGN4X, NLGN4Y, NRXN1, NRXN2, NRXN3, PDLIM5, SHANK1, SHANK2, SHANK3, SHARPIN, SIPA1L1, STX1A, STXBP1, SYT1, SYT10, SYT12, SYT2, SYT7, SYT9